Ndufs8 (MGI:MGI:2385079)
GO-CAM causal activity model. Organism: Mus musculus.

Other statements:
- Ndufs8 (located in mitochondrion (part of brain)) [PMID 14651853]
- Ndufs8 (located in mitochondrion (part of heart)) [PMID 14651853]
- Ndufs8 (located in mitochondrion (part of liver)) [PMID 14651853]
- Ndufs8 (located in mitochondrion (part of metanephros)) [PMID 14651853]
- Ndufs8 (located in mitochondrion) [PMID 18614015]